Cobalt
organism not stated, Comparative Toxicogenomics Database, MeSH D003035

Cobalt results in increased expression of protein:
- EPAS1, HIF1A (PMID 12606543)
- ICAM1 (PMID 15715515)

Cobalt binds to protein:
- CSK (PMID 17149882)
- EPAS1 (PMID 12606543)

Cobalt affects the degradation of protein:
- EPAS1 (PMID 12606543)

Interactions in context:
- Cobalt results in increased activity of [ARNT protein binds to HIF1A protein] (PMID 11739637)
- [Hydroxamic Acids analog co-treated with Cobalt] results in decreased activity of CSK protein (PMID 17149882)
- [Cobalt binds to EPAS1 protein] inhibits the reaction [EPAS1 protein binds to VHL protein] (PMID 12606543)
- Cobalt inhibits the reaction [EPAS1 protein modified form binds to VHL protein] (PMID 12606543)
- Cobalt inhibits the reaction [ferrous chloride results in increased hydroxylation of EPAS1 protein] (PMID 12606543)
- [Cobalt inhibits the reaction [ferrous chloride results in increased hydroxylation of EPAS1 protein]] inhibits the reaction [EPAS1 protein binds to VHL protein] (PMID 12606543)
- Cobalt inhibits the reaction [HIF1A protein modified form binds to VHL protein] (PMID 12606543)
